Reaction: NADH + H+ + alpha-Ketovaline <-> NAD+ + Hydroxyisovalerate (SABIO-RK)

Enterococcus faecalis: (R)-2-hydroxyacid dehydrogenase (EC 1.1.1.272). Source: A new family of D-2-hydroxyacid dehydrogenases that comprises D-mandelate dehydrogenases and 2-ketopantoate reductases (PMID 18391442).
  - alpha-Ketovaline + NADH + H+ => NAD+ + Hydroxyisovalerate; rate law Michaelis-Menten; recombinant; pH 7.5, 30 °C; Vmax 0.008333 mol s^-1 g^-1, Vmax/Km(alpha-Ketovaline) 46.67 katal M^-1 g^-1, Km(alpha-Ketovaline) 0.00018 M
Geobacillus stearothermophilus: L-lactate dehydrogenase (EC 1.1.1.27), ldh (P00344). Source: Threonine 246 at the active site of the L-lactate dehydrogenase of Bacillus stearothermophilus is important for catalysis but not for substrate binding (PMID 8251493).
  - alpha-Ketovaline + H+ + NADH => Hydroxyisovalerate + NAD+; recombinant; pH 6, 25 °C; Km(alpha-Ketovaline) 0.022 M, kcat 0.26 s^-1, kcat/Km(alpha-Ketovaline) 12 M^-1 s^-1, concentration(NADH) 0.0002 M
  - alpha-Ketovaline + H+ + NADH => Hydroxyisovalerate + NAD+; concentration(NADH) 0.0002 M, kcat/Km(2-Oxoisovalerate) 9.2 M^-1 s^-1, Km(2-Oxoisovalerate) 0.025 M, kcat 0.23 s^-1
  - NADH + H+ + alpha-Ketovaline => NAD+ + Hydroxyisovalerate; Km(2-Oxoisovalerate) 0.014 M, concentration(NADH) 0.0002 M, kcat/Km(2-Oxoisovalerate) 14 M^-1 s^-1, kcat 0.2 s^-1